References for The Synthetic Amphipathic Pore-forming Heptapeptide (SAPH) Family (TC 1.D.16)
============================================================

You, L., R. Ferdani, and G.W. Gokel. (2006). Chloride ion efflux from liposomes is controlled by sidechains in a channel-forming heptapeptide. Chem. Commun. 6:603-605.
You, L., R. Ferdani, R. Li, J.P. Kramer, R.E. Winter, and G.W. Gokel. (2008). Carboxylate anion diminishes chloride transport through a synthetic, self-assembled transmembrane pore. Chemistry 14(1): 382-396.